Organism: Mus musculus

Ligands in cell-cell communication lists:
Cholesterol: listed by MEBOCOST; metabolite nuclear receptor
Nppa (Natriuretic peptides A): listed by Yuzwa 2016
RA (made or released through Aldh1a1+Aldh1a7): listed by CellChatDB v2; RA signalling; non-protein signaling
RA (made or released through Aldh1a2): listed by CellChatDB v2; RA signalling; non-protein signaling
RA (made or released through Aldh1a3): listed by CellChatDB v2; RA signalling; non-protein signaling

Receptor: Rorb
Protein name: Nuclear receptor ROR-beta